enviPath rule 2-Oxopent-4-enoate derivative + 1-Methyl-2-oxo derivative > Pyruvate derivative + Acetaldehyde or Ketone + Acetate + RH: [#6:2][C:1]([#8:4]([H]))([*:5])!@-[#6:3]-[#6:8](=[O:10])-[#6:7](-[#8-:6])=[O:9]>>[#6:3]-[#6:8](=[O:10])-[#6:7](-[#8-:6])=[O:9].[#6:2]-[#6:1](-[*:5])=[O:4]

[#6:2][C:1]([#8:4]([H]))([*:5])!@-[#6:3]-[#6:8](=[O:10])-[#6:7](-[#8-:6])=[O:9]
[#6:3]-[#6:8](=[O:10])-[#6:7](-[#8-:6])=[O:9].[#6:2]-[#6:1](-[*:5])=[O:4]